MNXR153319: 2-dehydro-3-deoxy-6-phospho-D-galactonate D-glyceraldehyde-3-phospho-lyase (pyruvate-forming)

Reaction: D-glyceraldehyde 3-phosphate + pyruvate = 2-dehydro-3-deoxy-6-phospho-D-galactonate
Mass and charge balanced.
EC numbers: 4.1.2.21 (2-dehydro-3-deoxy-6-phosphogalactonate aldolase); 4.1.2.55 (2-dehydro-3-deoxy-phosphogluconate/2-dehydro-3-deoxy-6-phosphogalactonate aldolase)

The same reaction in each source database:
- KEGG R01064 (2-dehydro-3-deoxy-6-phospho-D-galactonate D-glyceraldehyde-3-phospho-lyase (pyruvate-forming)): 2-Dehydro-3-deoxy-6-phospho-D-galactonate <=> Pyruvate + D-Glyceraldehyde 3-phosphate
- MetaCyc DEHYDDEOXPHOSGALACT-ALDOL-RXN: 2-dehydro-3-deoxy-D-galactonate 6-phosphate <=> D-glyceraldehyde 3-phosphate + pyruvate
- Rhea 24464: 2-dehydro-3-deoxy-6-phospho-D-galactonate = D-glyceraldehyde 3-phosphate + pyruvate
- ModelSEED rxn00783 (2-dehydro-3-deoxy-D-galactonate-6-phosphate D-glyceraldehyde-3-phosphate-lyase (pyruvate-forming); (KDPGal)aldolase; 2-Dehydro-3-deoxy-D-galactonate-6-phosphate; 2-dehydro-3-deoxy-6-phospho-D-galactonate D-glyceraldehyde-3-phospho-lyase (pyruvate-forming); 2-dehydro-3-deoxy-6-phosphogalactonate aldolase; 2-dehydro-3-deoxy-D-galactonate-6-phosphate D-glyceraldehyde-3-phosphate-lyase; 2-keto-3-deoxy-6-phosphogalactonic acid aldolase; 2-keto-3-deoxy-6-phosphogalactonic aldolase; 6-phospho-2-keto-3-deoxygalactonate aldolase; D-glyceraldehyde-3-phosphate-lyase; R01064; phospho-2-keto-3-deoxygalactonate aldolase; phospho-2-keto-3-deoxygalactonic aldolase): 2-Dehydro-3-deoxy-D-galactonate 6-phosphate = Pyruvate + Glyceraldehyde3-phosphate
